pluronic block copolymer p85
organism not stated, Comparative Toxicogenomics Database, MeSH C422648

Interactions in context:
- pluronic block copolymer p85 results in decreased folding of and results in decreased activity of ABCB1 protein (PMID 15648254)
- pluronic block copolymer p85 results in decreased folding of and results in decreased activity of ABCC1 protein (PMID 15648254)
- pluronic block copolymer p85 results in decreased folding of and results in decreased activity of ABCC2 protein (PMID 15648254)
